MNXR163492: S-adenosyl-L-methionine:ornithine-lipid N-methyltransferase

Reaction: S-adenosyl-L-homocysteine (MNXM1102167) + H(+) (MNXM1) + N-Methylornithine lipid (MNXM743684) = S-adenosyl-L-methionine (MNXM1363767) + Ornithine lipid (MNXM743683)
Mass and charge balanced.
Compounds:
- S-adenosyl-L-homocysteine (MNXM1102167; chebi:57856), C14H20N6O5S, charge 0, SMILES NC1=NC=NC2=C1N=CN2[C@@H]1O[C@H](CSCC[C@H]([NH3+])C(=O)[O-])[C@@H](O)[C@H]1O
- H(+) (MNXM1; mnx:PROTON), H, charge 1, SMILES [H+]
- N-Methylornithine lipid (MNXM743684; keggC:C21673), C10H16N2O5*2, charge 0, SMILES [*]C(=O)OC([*])CC(=O)NC(CCCNC)C(=O)O
- S-adenosyl-L-methionine (MNXM1363767; chebi:59789), C15H23N6O5S, charge 1, SMILES C[S+](CC[C@H]([NH3+])C(=O)[O-])C[C@H]1O[C@@H](N2C=NC3=C2N=CN=C3N)[C@H](O)[C@@H]1O
- Ornithine lipid (MNXM743683; keggC:C21672), C9H14N2O5*2, charge 0, SMILES [*]C(=O)OC([*])CC(=O)NC(CCCN)C(=O)O
EC numbers: 2.1.1.344 (ornithine lipid N-methyltransferase)

The same reaction in each source database:
- KEGG R11798 (S-adenosyl-L-methionine:ornithine-lipid N-methyltransferase): S-Adenosyl-L-methionine + Ornithine lipid <=> S-Adenosyl-L-homocysteine + N-Methylornithine lipid
